MNXR130246: alcohol dehydrogenase

Reaction: (2R)-pentan-2-ol (MNXM116967) + NADP(+) (MNXM5) = H(+) (MNXM1) + pentan-2-one (MNXM4768) + NADPH (MNXM738702)
Mass and charge balanced.
EC numbers: 1.1.1.1 (alcohol dehydrogenase)

The same reaction in each source database:
- SABIO-RK 11093: NADP+ + 2-Pentanol = H+ + NADPH + 2-Pentanone
